EC 3.1.8.1: aryldialkylphosphatase (BRENDA) (part 6 of 28)
Reaction: An aryl dialkyl phosphate + H2O = dialkyl phosphate + an aryl alcohol

Substrates and products (continued):
- mono(diethylphosphoryl)obidoxime + H2O -> diethyl hydrogenphosphate + obidoxime (substrate is a potent inhibitor of human acetylcholinesterase); Homo sapiens [Kiderlen 2005]
- N,N-diethyl-2-(methyl-(2-methylpropoxy)phosphoryl)sulfanylethanamine + H2O -> ? (i.e. VR); Brevundimonas diminuta [Bigley 2015]
- N-[2-[ethoxy(methyl)phosphoryl]sulfanethyl]-N-propan-2-ylpropan-2-amine + H2O -> S-[2-(diisopropylamino)ethyl]-methylphosphonothioic acid + ethanol (the enzyme shows only minimal activity against the nerve agent VX); Homo sapiens [Blum 2008]
- nitrophenyl isopropyl methylphosphonate + H2O -> nitrophenol + propan-2-yl hydrogen methylphosphonate (a series of substituted phenoxyalkyl pyridinium oximes enhance the degradation of surrogates of sarin (i.e. nitrophenyl isopropyl methylphosphonate, NIMP) and VX (i.e. nitrophenyl ethyl methylphosphonate, NEMP). Neither NIMP nor NEMP is hydrolyzed effectively by paraoxonase PON1 if one of these oximes is absent. In the presence of eight novel oximes, PON1-mediated degradation of both surrogates occurs); Homo sapiens [Chambers 2015]
- O,O'-(diisobutyl)methylphosphonate + H2O -> ?; Homo sapiens [Lyagin 2016]
- O,O,S-tributyl phosphorothioate + H2O -> dibutyl phosphate + ?; Sphingobium sp. TCM1 [Bigley 2019]
- O,O-diethyl O-4-nitrophenyl phosphate + H2O -> 4-nitrophenol + diethyl phosphate; Homo sapiens [Zsiros 2016]
- O,O-diethyl O-[4-methyl-6-(propan-2-yl)pyrimidin-2-yl] phosphorothioate + H2O -> O,O-diethyl phosphorothioate + 4-methyl-6-(propan-2-yl)pyrimidin-2-ol (i.e. diazinon); Lucilia cuprina [Mabbitt 2016]
- O,O-diethyl-S-[2-diethylaminoethyl]thiophosphate + H2O -> ? (i.e. amiton or VG); Brevundimonas diminuta [Goldsmith 2016]
- O,O-diethyl-S-[2-diisopropylaminoethyl]thiophosphate + H2O -> ? (i.e. diisopropyl-amiton); Brevundimonas diminuta [Goldsmith 2016]
- O,O-diethyl-S-[2-dimethylaminoethyl]thiophosphate + H2O -> ? (i.e. dimethyl-amiton); Brevundimonas diminuta [Goldsmith 2016]
- O,O-diisopropyl-4-nitrophenyl phosphate + H2O -> dipropan-2-yl hydrogen phosphate + 4-nitrophenol; Escherichia coli [Huang 2006]
- O,O-dimethyl O-(4-methyl-2-oxo-2H-chromen-7-yl) thiophosphate + H2O -> ?; Homo sapiens [Blum 2008]
- O,O-dimethyl O-[2-oxo-4-(trifluoromethyl)-2H-chromen-7-yl] thiophosphate + H2O -> ?; Homo sapiens [Blum 2008]
- O-(isobutyl)methylphosphonate + H2O -> ? (very low activity); Homo sapiens [Lyagin 2016]
- O-ethyl O-4-nitrophenyl phenylphosphonothioate + H2O -> ?; Homo sapiens [Kanamori-Kataoka 2009]
- O-ethyl S-(2-diisopropylaminoethyl) methylphosphonothioate + H2O -> ? (i.e. VX, a highly toxic organophosphorus nerve agent, stereospecific hydrolysis); Homo sapiens [Yeung 2007]
- O-ethyl S-(2-diisopropylaminoethyl)methylphosphonothioate + H2O -> ? (also called VX); Brevundimonas diminuta [Reeves 2008]
- O-ethyl S-2-diisopropylaminoethyl methylphosphonothiolate + H2O -> ?; Homo sapiens [Kanamori-Kataoka 2009]
- O-ethyl-S-(2-di-n-propylaminoethyl)methylphosphonothiolate + H2O -> ? (i.e. n-propyl-VX); Brevundimonas diminuta [Goldsmith 2016]
- O-ethyl-S-(2-diethylaminoethyl)ethylphosphonothiolate + H2O -> ? (i.e. VE); Brevundimonas diminuta [Goldsmith 2016]
- O-ethyl-S-(2-diethylaminoethyl)methylphosphonothiolate + H2O -> ? (i.e. VM); Brevundimonas diminuta [Goldsmith 2016]
- O-ethyl-S-(2-diisopropylaminoethyl)ethylphosphonothiolate + H2O -> ? (i.e. isopropyl-VE); Brevundimonas diminuta [Goldsmith 2016]
- O-ethyl-S-(2-diisopropylaminoethyl)methylphosphonothiolate + H2O -> ? (i.e. VX); Brevundimonas diminuta, Saccharolobus solfataricus [Goldsmith 2016, Del Giudice 2016, Ashani 2016]
- O-ethyl-S-(2-dimethylaminoethyl)ethylphosphonothiolate + H2O -> ? (i.e. methyl-VE); Brevundimonas diminuta [Goldsmith 2016]
- O-ethyl-S-(2-dimethylaminoethyl)methylphosphonothiolate + H2O -> ? (i.e. dimethyl-VX); Brevundimonas diminuta [Goldsmith 2016]
- O-ethyl-S-[2-(diisopropylamino)ethyl]-methylphosphonothioic acid + H2O -> S-[2-(diisopropylamino)ethyl]-methylphosphonothioic acid + ethanol (hydrolysis is exclusively preferential for the P+ isomer. Glycosylation state of PON1 does not affect substrate stereoselectivity); Homo sapiens [Otto 2010]
- O-ethyl-S-[2-(diisopropylamino)ethyl]methylphosphonothioate + H2O -> S-[2-(diisopropylamino)ethyl]-methylphosphonothioic acid + ethanol (O-ethyl-S-[2-(diisopropylamino)ethyl]methylphosphonothiate's lone oxygen atom has a strong preference for forming a direct electrostatic interaction with PON1's active site calcium ion. Key residues, which interact with VX are E53, H115, N168, F222, N224, L240, D269, I291, F292, and V346. Residue D183 located in PON1's active site may act as a proton donor or accepter during hydrolysis. PON1's flexible loop region acts as a gatekeeper to the active site residues required for binding VX); Homo sapiens [Fairchild 2011]
- O-isobutyl S-(2-N,N-diethylaminoethyl)methylphosphonothioate + H2O -> ? (also called VR); Brevundimonas diminuta [Reeves 2008]
- O-isobutyl-S-(2-diethylaminoethyl)methylphosphonothiolate + H2O -> ? (i.e. VR or Russian VX); Brevundimonas diminuta [Goldsmith 2016]
- O-isobutyl-S-[2-(diethylamino)ethyl]methylphosphonothioic acid + H2O -> ? (hydrolysis is exclusively preferential for the P+ isomer. Glycosylation state of PON1 does not affect substrate stereoselectivity); Homo sapiens [Otto 2010]
- O-isopropyl methylphosphonofluoridate + H2O -> ? (i.e. sarin); Saccharolobus solfataricus [Del Giudice 2016]
- O-methyl O-(4-nitrophenyl) methylphosphonothioate + H2O -> O-methyl-methylphosphonothionic acid + 4-nitrophenol; Escherichia coli [Huang 2006]
- O-methyl-S-(2-diethylaminoethyl)methylphosphonothiolate + H2O -> ? (i.e. methyl-VM); Brevundimonas diminuta [Goldsmith 2016]
- O-n-butyl-S-(2-diethylaminoethyl)methylphosphonothiolate + H2O -> ? (i.e. CVX or Chinese VX); Brevundimonas diminuta [Goldsmith 2016]
- paraoxon + H2O -> 4-nitrophenol + di-ethyl phosphate; Brevundimonas diminuta [Carletti 2009]
- paraoxon + H2O -> 4-nitrophenol + diethyl phosphate; Rattus norvegicus, Homo sapiens, Escherichia coli K-12, Escherichia coli K-12 XL1-Blue, Brevundimonas diminuta, Pseudomonas putida, Pseudomonas putida JS444, Purpureocillium lilacinum, Purpureocillium lilacinum BP303, Bos taurus, Oryctolagus cuniculus, Mus musculus, synthetic construct, Flavobacterium sp., Flavobacterium sp. ATCC 27551, Scyliorhinus canicula, Flavobacterium sp. ATCC 27 551, Saccharolobus solfataricus, Saccharolobus solfataricus P2, Sulfolobus islandicus, Vulcanisaeta moutnovskia, Saccharolobus solfataricus DSM 1617 [Pond 1998, Rodrigo 2003, Brushia 2001, Cho 2004, Grimsley 2005, Sinan 2006a, Yeung 2004, Lei 2005, Liu 2004, Yeung 2005, Khersonsky 2006, Draganov 2005, Briseno-Roa 2006, Miyamoto 2005, Aharoni 2004, Roodveldt 2005, Cho 2006, Rochu 2007b, Renault 2006, Gaidukov 2007, Park 2006, Nguyen 2009, Popa 2009, Samra 2010, Otto 2010]
- paraoxon + H2O -> 4-nitrophenol + diethyl phosphate; further papers [Gencer 2009, Renault 2010, Ekinci 2009, Camuzcuoglu 2009b, Cole 2010, Valiyaveettil 2011a, Hashemi 2011, Cayir 2010, Schofield 2010, Duygu 2011, Kockar 2010, Sayin 2012, Arslan 2012, Lu 2010, Trovaslet-Leroy 2011, Ng 2010, Merone 2010, Hiblot 2012a, Hiblot 2012b, Erzengin 2012, Erzengin 2014, Bajaj 2014, Dedeoglu 2014, Kallnik 2014, Muthukrishnan 2012]
- paraoxon + H2O -> 4-nitrophenol + diethyl phosphate; further papers [Bajaj 2013, Restaino 2017, Arulkumar 2017, Zargari 2016, Perla-Kajan 2018, Korkmaz 2015]
- paraoxon + H2O -> 4-nitrophenol + diethyl phosphate (0.2 mM, 12% degradation over 24 h by whole cells); Rhodococcus erythropolis, Rhodococcus erythropolis AC-1514D [Sirotkina 2014]
- paraoxon + H2O -> 4-nitrophenol + diethyl phosphate (0.2 mM, 35% degradation over 24 h by whole cells); Rhodococcus ruber, Rhodococcus ruber AC-1513D [Sirotkina 2014]
- paraoxon + H2O -> 4-nitrophenol + diethyl phosphate (best substrate); Homo sapiens [Tsai 2010]
- paraoxon + H2O -> 4-nitrophenol + diethyl phosphate (human serum paraoxonase/arylesterase is an esterase with broad substrate specificity. It occurs in two genetically determined allozymic forms, type A and type B. These allozymes are the products of two allelic genes located at the paraoxonase locus on chromosome 7, which is closely linked to the gene for cystic fibrosis. Paraoxonase activity of the B type isozyme is considerably higher and stimulated more by 1 M NaCl than A-type paraoxonase. The ratio of paraoxonase activity to arylesterase activity of the B-isozyme is about 8, and that of the A isozyme about 1); Homo sapiens [Smolen 1991]
- paraoxon + H2O -> 4-nitrophenol + diethyl phosphate (i.e. O,O'-diethyl-4-nitrophenyl phosphothioate); Homo sapiens [Bayrak 2011]
- paraoxon + H2O -> 4-nitrophenol + diethyl phosphate (i.e. diethyl-4-nitrophenyl-phosphate); Sulfolobus acidocaldarius [Porzio 2013]
- paraoxon + H2O -> 4-nitrophenol + diethyl phosphate (preferred substrate); Escherichia coli K-12 [Cho 2004]
- paraoxon + H2O -> 4-nitrophenol + diethyl phosphate (the enzyme from Sulfolobus solfataricus has a low paraoxonase activity); Saccharolobus solfataricus, Saccharolobus solfataricus MT-4 / DSM 5833 [Merone 2005]
- paraoxon + H2O -> 4-nitrophenol + diethyl phosphate (the enzyme prevents, independent of compound aging, the inhibition of acetylcholinesterase by paraoxon, and also by VX, sarin and soman, the latter are phosphyloxime products of acetlycholinesterase reaction with organophosphate inhibitors, overview); Brevundimonas diminuta [Herkenhoff 2004]
- paraoxon + H2O -> 4-nitrophenol + diethylphosphate; Ovis aries, Homo sapiens, Mus musculus [Mackness 1988, Aviram 1998, Gan 1991, Huang 1994, Haagen 1992, Nishio 1997, Kilic 2005]
- paraoxon + H2O -> diethyl phosphate + 4-nitrophenol; Rattus norvegicus, Sphingobium sp. TCM1, Flavobacterium sp. MTCC 2495 [Farid 2008, Bigley 2019, Falahati-Pour 2016]
- paraoxon + H2O -> diethyl phosphate + 4-nitrophenol (high activity with enzyme mutant C258L/I261F/W263A); Saccharolobus solfataricus [Restaino 2018]
- paraoxon + H2O -> diethyl phosphate + 4-nitrophenol (paraoxon is diethyl 4-nitrophenyl phosphate); Homo sapiens [Moghtaderi 2011]

References:
[Mackness 1988] Mackness, M.I.; Walker, C.H. Multiple forms of sheep serum A-esterase activity associated with the high-density lipoprotein (1988), Biochem. J., 250, 539-545.
[Aviram 1998] Aviram, M.; Rosenblatt, M.; Bisgaier, C.L.; Newton, R.S.; Primo-Parmo, S.L.; La Du, B.N. Paraoxonase inhibits high-density lipoprotein oxidation and preserves its functions. A possible peroxidative role for paraoxonase (1998), J. Clin. Invest., 101, 1581-1590.
[Gan 1991] Gan, K.N.; Smolen, A.; Eckerson, H.W.; La Du, B.N. Purification of human serum paraoxonase/arylesterase. Evidence for one esterase catalyzing both activities (1991), Drug Metab. Dispos., 19, 100-106.
[Smolen 1991] Smolen, A.; Eckerson, H.W.; Gan, K.N.; Hailat, N.; La Du, B.N. Characteristics of the genetically determined allozymic forms of human serum paraoxonase/arylesterase (1991), Drug Metab. Dispos., 19, 107-112.
[Huang 1994] Huang, Y.S.; Woods, L.; Sultatos, L.G. Solubilization and purification of A-esterase from mouse hepatic microsomes (1994), Biochem. Pharmacol., 48, 1273-1280.
[Haagen 1992] Haagen, L.; Brock, A. A new automated method for phenotyping arylesterase (EC 3.1.1.2) based upon inhibition of enzymatic hydrolysis of 4-nitrophenyl acetate by phenyl acetate (1992), Eur. J. Clin. Chem. Clin. Biochem., 30, 391-395.
[Nishio 1997] Nishio, E.; Watanabe, Y. Cigarette smoke extract inhibits plasma paraoxonase activity by modification of the enzyme s free thiols (1997), Biochem. Biophys. Res. Commun., 236, 289-293.
[Pond 1998] Pond, A.L.; Chambers, H.W.; Coyne, C.P.; Chamers, J.E. Purification of two rat hepatic proteins with A-esterase activity toward chlorpyrifos-oxon and paraoxon (1998), J. Pharmacol. Exp. Ther., 286, 1404-1411.
[Rodrigo 2003] Rodrigo, L.; Gil, F.; Hernandez, A.F.; Lopez, O.; Pla, A. Identification of paraoxonase 3 in rat liver microsomes: purification and biochemical properties (2003), Biochem. J., 376, 261-268.
[Brushia 2001] Brushia, R.J.; Forte, T.M.; Oda, M.N.; La Du, B.N.; Bielicki, J.K. Baculovirus-mediated expression and purification of human serum paraoxonase 1A (2001), J. Lipid Res., 42, 951-958.
[Cho 2004] Cho, C.M.; Mulchandani, A.; Chen, W. Altering the substrate specificity of organophosphorus hydrolase for enhanced hydrolysis of chlorpyrifos (2004), Appl. Environ. Microbiol., 70, 4681-4685.
[Grimsley 2005] Grimsley, J.K.; Calamini, B.; Wild, J.R.; Mesecar, A.D. Structural and mutational studies of organophosphorus hydrolase reveal a cryptic and functional allosteric-binding site (2005), Arch. Biochem. Biophys., 442, 169-179.
[Herkenhoff 2004] Herkenhoff, S.; Szinicz, L.; Rastogi, V.K.; Cheng, T.C.; DeFrank, J.J.; Worek, F. Effect of organophosphorus hydrolysing enzymes on obidoxime-induced reactivation of organophosphate-inhibited human acetylcholinesterase (2004), Arch. Toxicol., 78, 338-343.
[Sinan 2006a] Sinan, S.; Kockar, F.; Gencer, N.; Yildirim, H.; Arslan, O. Amphenicol and macrolide derived antibiotics inhibit paraoxonase enzyme activity in human serum and human hepatoma cells (HepG2) in vitro (2006), Biochemistry (Moscow), 71, 46-50.
[Yeung 2004] Yeung, D.T.; Josse, D.; Nicholson, J.D.; Khanal, A.; McAndrew, C.W.; Bahnson, B.J.; Lenz, D.E.; Cerasoli, D.M. Structure/function analyses of human serum paraoxonase (HuPON1) mutants designed from a DFPase-like homology model (2004), Biochim. Biophys. Acta, 1702, 67-77.
[Lei 2005] Lei, Y.; Mulchandani, A.; Chen, W. Improved degradation of organophosphorus nerve agents and p-nitrophenol by Pseudomonas putida JS444 with surface-expressed organophosphorus hydrolase (2005), Biotechnol. Prog., 21, 678-681.
[Liu 2004] Liu, Y.H.; Liu, Y.; Chen, Z.S.; Lian, J.; Huang, X.; Chung, Y.C. Purification and characterization of a novel organophosphorus pesticide hydrolase from Penicillium lilacinum BP303 (2004), Enzyme Microb. Technol., 34, 297-303.
[Yeung 2005] Yeung, D.T.; Lenz, D.E.; Cerasoli, D.M. Analysis of active-site amino-acid residues of human serum paraoxonase using competitive substrates (2005), FEBS J., 272, 2225-2230.
[Khersonsky 2006] Khersonsky, O.; Tawfik, D.S. The histidine 115-histidine 134 dyad mediates the lactonase activity of mammalian serum paraoxonases (2006), J. Biol. Chem., 281, 7649-7656.
[Draganov 2005] Draganov, D.I.; Teiber, J.F.; Speelman, A.; Osawa, Y.; Sunahara, R.; La Du, B.N. Human paraoxonases (PON1, PON2, and PON3) are lactonases with overlapping and distinct substrate specificities (2005), J. Lipid Res., 46, 1239-1247.
[Briseno-Roa 2006] Briseno-Roa, L.; Hill, J.; Notman, S.; Sellers, D.; Smith, A.P.; Timperley, C.M.; Wetherell, J.; Williams, N.H.; Williams, G.R.; Fersht, A.R.; Griffiths, A.D. Analogues with fluorescent leaving groups for screening and selection of enzymes that efficiently hydrolyze organophosphorus nerve agents (2006), J. Med. Chem., 49, 246-255.
[Miyamoto 2005] Miyamoto, T.; Takahashi, Y.; Oohashi, T.; Sato, K.; Oikawa, S. Bovine paraoxonase 1 activities in serum and distribution in lipoproteins (2005), J. Vet. Med. Sci., 67, 243-248.
[Aharoni 2004] Aharoni, A.; Gaidukov, L.; Yagur, S.; Toker, L.; Silman, I.; Tawfik, D.S. Directed evolution of mammalian paraoxonases PON1 and PON3 for bacterial expression and catalytic specialization (2004), Proc. Natl. Acad. Sci. USA, 101, 482-487.
[Roodveldt 2005] Roodveldt, C.; Tawfik, D.S. Directed evolution of phosphotriesterase from Pseudomonas diminuta for heterologous expression in Escherichia coli results in stabilization of the metal-free state (2005), Protein Eng. Des. Sel., 18, 51-58.
[Cho 2006] Cho, C.M.H.; Mulchandani, A.; Chen, W. Functional analysis of organophosphorus hydrolase variants with high degradation activity towards organophosphate pesticides (2006), Protein Eng. Des. Sel., 19, 99-105.
[Kiderlen 2005] Kiderlen, D.; Eyer, P.; Worek, F. Formation and disposition of diethylphosphoryl-obidoxime, a potent anticholinesterase that is hydrolyzed by human paraoxonase (PON1) (2005), Biochem. Pharmacol., 69, 1853-1867.
[Kilic 2005] Kilic, S.S.; Aydin, S.; Kilic, N.; Erman, F.; Celik, I. Serum arylesterase and paraoxonase activity in patients with chronic hepatitis (2005), World J. Gastroenterol., 11, 7351-7354.
[Rochu 2007b] Rochu, D.; Renault, F.; Clery-Barraud, C.; Chabriere, E.; Masson, P. Stability of highly purified human paraoxonase (PON1): Association with human phosphate binding protein (HPBP) is essential for preserving its active conformation(s) (2007), Biochim. Biophys. Acta, 1774, 874-883.
[Merone 2005] Merone, L.; Mandrich, L.; Rossi, M.; Manco, G. A thermostable phosphotriesterase from the archaeon Sulfolobus solfataricus: cloning, overexpression and properties (2005), Extremophiles, 9, 297-305.
[Yeung 2007] Yeung, D.T.; Smith, J.R.; Sweeney, R.E.; Lenz, D.E.; Cerasoli, D.M. Direct detection of stereospecific soman hydrolysis by wild-type human serum paraoxonase (2007), FEBS J., 274, 1183-1191.
[Renault 2006] Renault, F.; Chabriere, E.; Andrieu, J.; Dublet, B.; Masson, P.; Rochu, D. Tandem purification of two HDL-associated partner proteins in human plasma, paraoxonase (PON1) and phosphate binding protein (HPBP) using hydroxyapatite chromatography (2006), J. Chromatogr. B, 836, 15-21.
[Gaidukov 2007] Gaidukov, L.; Tawfik, D.S. The development of human sera tests for HDL-bound serum PON1 and its lipolactonase activity (2007), J. Lipid Res., 48, 1637-1646.
[Park 2006] Park, C.H.; Nguyen, S.D.; Kim, M.R.; Jeong, T.S.; Sok, D.E. Differential effect of lysophospholipids on activities of human plasma paraoxonase1, either soluble or lipid-bound (2006), Lipids, 41, 371-380.
[Huang 2006] Huang, L.F.; Su, B.; Jao, S.C.; Liu, K.T.; Li, W.S. Aminopeptidase P mediated detoxification of organophosphonate analogues of sarin: mechanistic and stereochemical study at the phosphorus atom of the substrate (2006), Chembiochem, 7, 506-514.
[Farid 2008] Farid, A.S.; Nakahara, K.; Murakami, N.; Hayashi, T.; Horii, Y. Decreased serum paraoxonase-1 activity during intestinal nematode (Nippostrongylus brasiliensis) infection in rats (2008), Am. J. Trop. Med. Hyg., 78, 770-776.
[Kanamori-Kataoka 2009] Kanamori-Kataoka, M.; Seto, Y. Paraoxonase activity against nerve gases measured by capillary electrophoresis and characterization of human serum paraoxonase (PON1) polymorphism in the coding region (Q192R) (2009), Anal. Biochem., 385, 94-100.
[Blum 2008] Blum, M.M.; Timperley, C.M.; Williams, G.R.; Thiermann, H.; Worek, F. Inhibitory potency against human acetylcholinesterase and enzymatic hydrolysis of fluorogenic nerve agent mimics by human paraoxonase 1 and squid diisopropyl fluorophosphatase (2008), Biochemistry, 47, 5216-5224.
[Reeves 2008] Reeves, T.E.; Wales, M.E.; Grimsley, J.K.; Li, P.; Cerasoli, D.M.; Wild, J.R. Balancing the stability and the catalytic specificities of OP hydrolases with enhanced V-agent activities (2008), Protein Eng. Des. Sel., 21, 405-412.
[Nguyen 2009] Nguyen, S.D.; Hung, N.D.; Cheon-Ho, P.; Ree, K.M.; Dai-Eun, S. Oxidative inactivation of lactonase activity of purified human paraoxonase 1 (PON1) (2009), Biochim. Biophys. Acta, 1790, 155-160.
[Popa 2009] Popa, C.; van Tits, L.J.; Barrera, P.; Lemmers, H.L.; van den Hoogen, F.H.; van Riel, P.L.; Radstake, T.R.; Netea, M.G.; Roest, M.; Stalenhoef, A.F. Anti-inflammatory therapy with tumour necrosis factor alpha inhibitors improves high-density lipoprotein cholesterol antioxidative capacity in rheumatoid arthritis patients (2009), Ann. Rheum. Dis., 68, 868-872.
[Samra 2010] Samra, Z.Q.; Shabir, S.; Rehmat, Z.; Zaman, M.; Nazir, A.; Dar, N.; Athar, M.A. Synthesis of cholesterol-conjugated magnetic nanoparticles for purification of human paraoxonase 1 (2010), Appl. Biochem. Biotechnol., 162, 671-686.
[Otto 2010] Otto, T.C.; Kasten, S.A.; Kovaleva, E.; Liu, Z.; Buchman, G.; Tolosa, M.; Davis, D.; Smith, J.R.; Balcerzak, R.; Lenz, D.E.; Cerasoli, D.M. Purification and characterization of functional human paraoxonase-1 expressed in Trichoplusia ni larvae (2010), Chem. Biol. Interact., 187, 388-392.
[Gencer 2009] Gencer, N.; Arslan, O. Purification human PON1Q192 and PON1R192 isoenzymes by hydrophobic interaction chromatography and investigation of the inhibition by metals (2009), J. Chromatogr. B, 877, 134-140.
[Renault 2010] Renault, F.; Carus, T.; Clery-Barraud, C.; Elias, M.; Chabriere, E.; Masson, P.; Rochu, D. Integrative analytical approach by capillary electrophoresis and kinetics under high pressure optimized for deciphering intrinsic and extrinsic cofactors that modulate activity and stability of human paraoxonase (PON1) (2010), J. Chromatogr. B, 878, 1346-1355.
[Ekinci 2009] Ekinci, D.; Beydemir, S. Effect of some analgesics on paraoxonase-1 purified from human serum (2009), J. Enzyme Inhib. Med. Chem., 24, 1034-1039.
[Carletti 2009] Carletti, E.; Jacquamet, L.; Loiodice, M.; Rochu, D.; Masson, P.; Nachon, F. Update on biochemical properties of recombinant Pseudomonas diminuta phosphotriesterase (2009), J. Enzyme Inhib. Med. Chem., 24, 1045-1055.
[Fairchild 2011] Fairchild, S.Z.; Peterson, M.W.; Hamza, A.; Zhan, C.G.; Cerasoli, D.M.; Chang, W.E. Computational characterization of how the VX nerve agent binds human serum paraoxonase 1 (2011), J. Mol. Model., 17, 97-109.
[Camuzcuoglu 2009b] Camuzcuoglu, H.; Toy, H.; Cakir, H.; Celik, H.; Erel, O. Decreased paraoxonase and arylesterase activities in the pathogenesis of future atherosclerotic heart disease in women with gestational diabetes mellitus (2009), J. Womens Health (Larchmt), 18, 1435-1439.
[Cole 2010] Cole, T.B.; Jansen, K.; Park, S.; Li, W.F.; Furlong, C.E.; Costa, L.G. The toxicity of mixtures of specific organophosphate compounds is modulated by paraoxonase 1 status (2010), Adv. Exp. Med. Biol., 660, 47-60.
[Valiyaveettil 2011a] Valiyaveettil, M.; Alamneh, Y.; Rezk, P.; Biggemann, L.; Perkins, M.W.; Sciuto, A.M.; Doctor, B.P.; Nambiar, M.P. Protective efficacy of catalytic bioscavenger, paraoxonase 1 against sarin and soman exposure in guinea pigs (2011), Biochem. Pharmacol., 81, 800-809.
[Tsai 2010] Tsai, P.C.; Bigley, A.; Li, Y.; Ghanem, E.; Cadieux, C.L.; Kasten, S.A.; Reeves, T.E.; Cerasoli, D.M.; Raushel, F.M. Stereoselective hydrolysis of organophosphate nerve agents by the bacterial phosphotriesterase (2010), Biochemistry, 49, 7978-7987.
[Moghtaderi 2011] Moghtaderi, A.; Hashemi, M.; Dabiri, S.; Moazeni-Roodi, A.; Hosseini, M. Serum paraoxonase and arylesterase activities in patients with lacunar infarction: a case control study (2011), Clin. Biochem., 44, 288-292.
[Hashemi 2011] Hashemi, M.; Kordi-Tamandani, D.M.; Sharifi, N.; Moazeni-Roodi, A.; Kaykhaei, M.A.; Narouie, B.; Torkmanzehi, A. Serum paraoxonase and arylesterase activities in metabolic syndrome in Zahedan, southeast Iran (2011), Eur. J. Endocrinol., 164, 219-222.
[Cayir 2010] Cayir, K.; Bilici, M.; Tekin, S.; Kara, F.; Turkyilmaz, A.; Yildirim, A. Serum paraoxonase and arylesterase activities in esophageal cancer: A controlled study (2010), Eur. J. Gen. Med., 7, 398-403.
[Schofield 2010] Schofield, D.A.; Dinovo, A.A. Generation of a mutagenized organophosphorus hydrolase for the biodegradation of the organophosphate pesticides malathion and demeton-S (2010), J. Appl. Microbiol., 109, 548-557.
[Bayrak 2011] Bayrak, A.; Bayrak, T.; Demirpence, E.; Kilinc, K. Differential hydrolysis of homocysteine thiolactone by purified human serum (192)Q and (192)R PON1 isoenzymes (2011), J. Chromatogr. B, 879, 49-55.
[Duygu 2011] Duygu, F.; Tekin Koruk, S.; Aksoy, N. Serum paraoxonase and arylesterase activities in various forms of hepatitis B virus infection (2011), J. Clin. Lab. Anal., 25, 311-316.
[Kockar 2010] Kockar, F.; Sinan, S.; Yildirim, H.; Arslan, O. Differential effects of some antibiotics on paraoxonase enzyme activity on human hepatoma cells (HepG2) in vitro (2010), J. Enzyme Inhib. Med. Chem., 25, 715-719.
[Sayin 2012] Sayin, D.; Cakir, D.T.; Gencer, N.; Arslan, O. Effects of some metals on paraoxonase activity from shark Scyliorhinus canicula (2012), J. Enzyme Inhib. Med. Chem., 27, 595-598.
[Arslan 2012] Arslan, M.; Gencer, N.; Arslan, O.; Guler, O.O. In vitro efficacy of some cattle drugs on bovine serum paraoxonase 1 (PON1) activity (2012), J. Enzyme Inhib. Med. Chem., 27, 72272-9.
[Lu 2010] Lu, H.; Wheeldon, I.; Banta, S. Catalytic biomaterials: Engineering organophosphate hydrolase to form self-assembling enzymatic hydrogels (2010), Protein Eng. Des. Sel., 23, 559-566.
[Trovaslet-Leroy 2011] Trovaslet-Leroy, M.; Musilova, L.; Renault, F.; Brazzolotto, X.; Misik, J.; Novotny, L.; Froment, M.T.; Gillon, E.; Loiodice, M.; Verdier, L.; Masson, P.; Rochu, D.; Jun, D.; Nachon, F. Organophosphate hydrolases as catalytic bioscavengers of organophosphorus nerve agents (2011), Toxicol. Lett., 206, 14-23.
[Ng 2010] Ng, F.S.; Wright, D.M.; Seah, S.Y. Characterization of a phosphotriesterase-like lactonase from Sulfolobus solfataricus and its immobilization for disruption of quorum sensing (2010), Appl. Environ. Microbiol., 77, 1181-1186.
[Merone 2010] Merone, L.; Mandrich, L.; Porzio, E.; Rossi, M.; Müller, S.; Reiter, G.; Worek, F.; Manco, G. Improving the promiscuous nerve agent hydrolase activity of a thermostable archaeal lactonase (2010), Bioresour. Technol., 101, 9204-9212.
[Porzio 2013] Porzio, E.; Di, Gennaro, S.; Palma, A.; Manco, G. Mn2+ modulates the kinetic properties of an archaeal member of the PLL family (2013), Chem. Biol. Interact., 203, 251-256.
[Hiblot 2012a] Hiblot, J.; Gotthard, G.; Chabriere, E.; Elias, M. Structural and enzymatic characterization of the lactonase SisLac from Sulfolobus islandicus (2012), PLoS One, 7, e47028.
[Hiblot 2012b] Hiblot, J.; Gotthard, G.; Chabriere, E.; Elias, M. Characterisation of the organophosphate hydrolase catalytic activity of SsoPox (2012), Sci. Rep., 2, 779.
[Erzengin 2012] Erzengin, M.; Basaran, I.; Cakir, U.; Aybey, A.; Sinan, S. In vitro inhibition effect of some dihydroxy coumarin compounds on purified human serum paraoxonase 1 (PON1) (2012), Appl. Biochem. Biotechnol., 168, 1540-1548.
[Erzengin 2014] Erzengin, M.; Demir, D.; Arslan, M.; Sinan, S. Purification and characterization of paraoxonase 1 (PON1) from Swiss Black, Holstein, and Montofon bovines (2014), Appl. Biochem. Biotechnol., 173, 1597-1606.
[Sirotkina 2014] Sirotkina, M.; Efremenko, E.N. Rhodococcus lactonase with organophosphate hydrolase (OPH) activity and His6-tagged OPH with lactonase activity: evolutionary proximity of the enzymes and new possibilities in their application (2014), Appl. Microbiol. Biotechnol., 98, 2647-2656.
[Bajaj 2014] Bajaj, P.; Aggarwal, G.; Tripathy, R.K.; Pande, A.H. Interplay between amino acid residues at positions 192 and 115 in modulating hydrolytic activities of human paraoxonase 1 (2014), Biochimie, 105, 202-210.
[Dedeoglu 2014] Dedeoglu, N.; Arslan, M.; Erzengin, M. Purification of Holstein bull semen paraoxonase 1 (PON1) by hydrophobic interaction chromatography and investigation of its inhibition kinetics by heavy metals (2014), Biol. Trace Elem. Res., 158, 29-35.
[Kallnik 2014] Kallnik, V.; Bunescu, A.; Sayer, C.; Bräsen, C.; Wohlgemuth, R.; Littlechild, J.; Siebers, B. Characterization of a phosphotriesterase-like lactonase from the hyperthermoacidophilic crenarchaeon Vulcanisaeta moutnovskia (2014), J. Biotechnol., 190, 11-17.
[Muthukrishnan 2012] Muthukrishnan, S.; Shete, V.S.; Sanan, T.T.; Vyas, S.; Oottikkal, S.; Porter, L.M.; Magliery, T.J.; Hadad, C.M. Mechanistic insights into the hydrolysis of organophosphorus compounds by paraoxonase-1: exploring the limits of substrate tolerance in a promiscuous enzyme (2012), J. Phys. Org. Chem., 25, 1247-1260.
[Bajaj 2013] Bajaj, P.; Tripathy, R.K.; Aggarwal, G.; Pande, A.H. Characterization of human paraoxonase 1 variants suggest that His residues at 115 and 134 positions are not always needed for the lactonase/arylesterase activities of the enzyme (2013), Protein Sci., 22, 1799-1807.
[Chambers 2015] Chambers, J.E.; Chambers, H.W.; Meek, E.C.; Funck, K.E.; Bhavaraju, M.H.; Gwaltney, S.R.; Pringle, R.B. Novel nucleophiles enhance the human serum paraoxonase 1 (PON1)-mediated detoxication of organophosphates (2015), Toxicol. Sci., 143, 46-53.
[Restaino 2017] Restaino, O.F.; Borzacchiello, M.G.; Scognamiglio, I.; Porzio, E.; Manco, G., Fedele, L., Donatiello, C., De Rosa, M.; Schiraldi, C. Boosted large-scale production and purification of a thermostable archaeal phosphotriesterase-like lactonase for organophosphate decontamination (2017), J. Ind. Microbiol. Biotechnol., 44, 363-375.
[Lyagin 2016] Lyagin, I.V.; Andrianova, M.S.; Efremenko, E.N. Extensive hydrolysis of phosphonates as unexpected behaviour of the known His6-organophosphorus hydrolase (2016), Appl. Microbiol. Biotechnol., 100, 5829-5838 .
[Goldsmith 2016] Goldsmith, M.; Eckstein, S.; Ashani, Y.; Greisen, P.; Leader, H.; Sussman, J.L.; Aggarwal, N.; Ovchinnikov, S.; Tawfik, D.S.; Baker, D.; Thiermann, H.; Worek, F. Catalytic efficiencies of directly evolved phosphotriesterase variants with structurally different organophosphorus compounds in vitro (2016), Arch. Toxicol., 90, 2711-2724 .
[Bigley 2015] Bigley, A.N.; Mabanglo, M.F.; Harvey, S.P.; Raushel, F.M. Variants of phosphotriesterase for the enhanced detoxification of the chemical warfare agent VR (2015), Biochemistry, 54, 5502-5512 .
[Mabbitt 2016] Mabbitt, P.D.; Correy, G.J.; Meirelles, T.; Fraser, N.J.; Coote, M.L.; Jackson, C.J. Conformational disorganization within the active site of a recently evolved organophosphate hydrolase limits its catalytic efficiency (2016), Biochemistry, 55, 1408-1417 .
[Bigley 2019] Bigley, A.N.; Xiang, D.F.; Narindoshvili, T.; Burgert, C.W.; Hengge, A.C.; Raushel, F.M. Transition State Analysis of the Reaction Catalyzed by the Phosphotriesterase from Sphingobium sp. TCM1 (2019), Biochemistry, 58, 1246-1259 .
[Falahati-Pour 2016] Falahati-Pour, S.K.; Lotfi, A.S.; Ahmadian, G.; Baghizadeh, A.; Behroozi, R.; Haghighi, F. High-level extracellular secretion of organophosphorous hydrolase of Flavobacterium sp. in Escherichia coli BL21(DE3)pLysS (2016), Biotechnol. Appl. Biochem., 63, 870-876 .
[Del Giudice 2016] Del Giudice, I.; Coppolecchia, R.; Merone, L.; Porzio, E.; Carusone, T.M.; Mandrich, L.; Worek, F.; Manco, G. An efficient thermostable organophosphate hydrolase and its application in pesticide decontamination (2016), Biotechnol. Bioeng., 113, 724-734 .
[Restaino 2018] Restaino, O.F.; Borzacchiello, M.G.; Scognamiglio, I.; Fedele, L.; Alfano, A.; Porzio, E.; Manco, G.; De Rosa, M.; Schiraldi, C. High yield production and purification of two recombinant thermostable phosphotriesterase-like lactonases from Sulfolobus acidocaldarius and Sulfolobus solfataricus useful as bioremediation tools and bioscavengers (2018), BMC Biotechnol., 18, 18 .
[Ashani 2016] Ashani, Y.; Leader, H.; Aggarwal, N.; Silman, I.; Worek, F.; Sussman, J.L.; Goldsmith, M. Invitro evaluation of the catalytic activity of paraoxonases and phosphotriesterases predicts the enzyme circulatory levels required for invivo protection against organophosphate intoxications (2016), Chem. Biol. Interact., 259, 252-256 .
[Zsiros 2016] Zsiros, N.; Koncsos, P.; Lorincz, H.; Seres, I.; Katko, M.; Szentpeteri, A.; Varga, V.E.; Fueloep, P.; Paragh, G.; Harangi, M. Paraoxonase-1 arylesterase activity is an independent predictor of myeloperoxidase levels in overweight patients with or without cardiovascular complications (2016), Clin. Biochem., 49, 862-867 .
[Arulkumar 2017] Arulkumar, M.; Vijayan, R.; Penislusshiyan, S.; Sathishkumar, P.; Angayarkanni, J.; Palvannan, T. Alteration of paraoxonase, arylesterase and lactonase activities in people around fluoride endemic area of Tamil Nadu, India (2017), Clin. Chim. Acta, 471, 206-215 .
[Zargari 2016] Zargari, M.; Sharafeddin, F.; Mahrooz, A.; Alizadeh, A.; Masoumi, P. The common variant Q192R at the paraoxonase 1 (PON1) gene and its activity are responsible for a portion of the altered antioxidant status in type 2 diabetes (2016), Exp. Biol. Med., 241, 1489-1496 .
[Perla-Kajan 2018] Perla-Kajan, J.; Borowczyk, K.; Glowacki, R.; Nygard, O.; Jakubowski, H. Paraoxonase 1 Q192R genotype and activity affect homocysteine thiolactone levels in humans (2018), FASEB J., 32, 6019 .
[Korkmaz 2015] Korkmaz, H.; Tabur, S.; Oezkaya, M.; Aksoy, N.; Yildiz, H.; Akarsu, E. Paraoxonase and arylesterase activities in patients with papillary thyroid cancer (2015), Scand. J. Clin. Lab. Invest., 75, 259-264 .